Curated chemical-gene interactions, Comparative Toxicogenomics Database
Organism: Rattus norvegicus

The compound results in decreased expression of protein:
- Ptgs2 (PMID 15802804)

Interactions in context:
- the compound results in decreased activity of [NFKB1 protein binds to RELA protein] (PMID 15802804)
- the compound results in decreased expression of and results in decreased activity of NOS2 protein (PMID 15802804)

Compound: ginsenoside compound K (MeSH C112772)
